Folate biosynthesis in an organism that the file does not name
Subsystem of OptFlux repository model iWV1314, a genome-scale metabolic model of an organism that the file does not name. It holds 33 reactions and 25 genes.

1. GTP cyclohydrolase I, EC 3.5.4.16
   GTP_C10H16N5O14P3 => 7,8-dihydroneopterin 3'-triphosphate_C9H16N5O13P3 + formate_CH2O2  (cytosol)
   Genes: AO090102000517

2. Alkaline phosphatase, EC 3.1.3.1
   7,8-dihydroneopterin 3'-triphosphate_C9H16N5O13P3 => 3 phosphate_H3O4P + 7,8-dihydroneopterin_C9H13N5O4  (cytosol)
   Genes: AO090012000725

3. Dihydroneopterin aldolase, EC 4.1.2.25
   7,8-dihydroneopterin_C9H13N5O4 => 2-amino-6-(hydroxymethyl)-7,8-dihydropteridin-4-ol_C7H9N5O2 + glycoaldehyde  (cytosol)
   Genes: AO090011000651

4. Dihydroneopterin aldolase, EC 2.7.6.3
   2-amino-6-(hydroxymethyl)-7,8-dihydropteridin-4-ol_C7H9N5O2 + ATP_C10H16N5O13P3 => AMP_C10H14N5O7P + (2-amino-4-hydroxy-7,8-dihydropteridin-6-yl)methyl trihydrogen diphosphate_C7H11N5O8P2  (cytosol)
   Genes: AO090011000651

5. Dihydroneopterin aldolase, EC 2.5.1.15
   (2-amino-4-hydroxy-7,8-dihydropteridin-6-yl)methyl trihydrogen diphosphate_C7H11N5O8P2 + 4-aminobenzoate_C7H7NO2 => dihydropteroate_C14H14N6O3 + diphosphate_H4O7P2  (cytosol)
   Genes: AO090011000651

6. Folylpolyglutamate synthetase, EC 6.3.2.12
   L-glutamate_C5H9NO4 + dihydropteroate_C14H14N6O3 + ATP_C10H16N5O13P3 => phosphate_H3O4P + dihydrofolate_C19H21N7O6 + ADP_C10H15N5O10P2  (cytosol)
   Genes: AO090023000912

7. Folylpolyglutamate synthetase, EC 6.3.2.17
   tetrahydrofolate_C19H23N7O6 + L-glutamate_C5H9NO4 + ATP_C10H16N5O13P3 <=> phosphate_H3O4P + tetrahydrofolyl-(Glu)n_C24H30N8O9 + ADP_C10H15N5O10P2  (cytosol)
   Genes: AO090023000763

8. Folylpolyglutamate synthetase, EC 6.3.2.17
   tetrahydrofolate_C19H23N7O6 + L-glutamate_C5H9NO4 + ATP_C10H16N5O13P3 <=> phosphate_H3O4P + tetrahydrofolyl-(Glu)n_C24H30N8O9 + ADP_C10H15N5O10P2  (cytosol)
   Genes: AO090023000912

9. Folylpolyglutamate synthetase, EC 6.3.2.17
   tetrahydrofolate_C19H23N7O6 + L-glutamate_C5H9NO4 + ATP_C10H16N5O13P3 <=> phosphate_H3O4P + tetrahydrofolyl-(Glu)n_C24H30N8O9 + ADP_C10H15N5O10P2  (cytosol)
   Genes: AO090009000308

10. Dihydrofolate reductase, EC 1.5.1.3
   dihydrofolate_C19H21N7O6 + NADPH_C21H30N7O17P3 => tetrahydrofolate_C19H23N7O6 + NADP(+)_C21H28N7O17P3  (cytosol)
   Genes: AO090020000337

11. Glycine hydroxymethyltransferase, EC 2.1.2.1
   tetrahydrofolate_C19H23N7O6 + L-serine_C3H7NO3 <=> 5,10-methylenetetrahydrofolate_C20H23N7O6 + glycine_C2H5NO2  (cytosol)
   Genes: AO090005001302

12. Methylenetetrahydrofolate dehydrogenase (NAD), EC 1.5.1.15
   5,10-methylenetetrahydrofolate_C20H23N7O6 + NAD(+)_C21H27N7O14P2 => NADH_C21H29N7O14P2 + 5,10-methenyltetrahydrofolate_C20H21N7O6  (cytosol)
   Genes: AO090005000616

13. Methylenetetrahydrofolate dehydrogenase (NAD), EC 1.5.1.15
   5,10-methylenetetrahydrofolate_C20H23N7O6 + NAD(+)_C21H27N7O14P2 => NADH_C21H29N7O14P2 + 5,10-methenyltetrahydrofolate_C20H21N7O6  (cytosol)
   Genes: AO090009000139

14. Dihydroneopterin aldolase, EC 2.5.1.15
   2-amino-6-(hydroxymethyl)-7,8-dihydropteridin-4-ol_C7H9N5O2 + 4-aminobenzoate_C7H7NO2 => dihydropteroate_C14H14N6O3  (cytosol)
   Genes: AO090011000651

15. Alkaline phosphatase, EC 3.1.3.1
   7,8-dihydroneopterin 3'-triphosphate_C9H16N5O13P3 => 3 phosphate_H3O4P + 7,8-dihydroneopterin_C9H13N5O4  (cytosol)
   Genes: AO090120000280

16. Alkaline phosphatase, EC 3.1.3.1
   7,8-dihydroneopterin 3'-triphosphate_C9H16N5O13P3 => 3 phosphate_H3O4P + 7,8-dihydroneopterin_C9H13N5O4  (cytosol)
   Genes: AO090005000279

17. Alkaline phosphatase, EC 3.1.3.1
   7,8-dihydroneopterin 3'-triphosphate_C9H16N5O13P3 => 3 phosphate_H3O4P + 7,8-dihydroneopterin_C9H13N5O4  (cytosol)
   Genes: AO090023000621

18. GTP cyclohydrolase I, EC 3.5.4.16
   GTP_C10H16N5O14P3 => 7,8-dihydroneopterin 3'-triphosphate_C9H16N5O13P3 + formate_CH2O2  (cytosol)
   Genes: AO090001000235

19. 5-formyltetrahydrofolate cyclo-ligase, EC 6.3.3.2
   ATP_C10H16N5O13P3 + 10-formyltetrahydrofolate_C20H23N7O7 => phosphate_H3O4P + ADP_C10H15N5O10P2 + 5-methyltetrahydrofolate_C20H25N7O6  (cytosol)
   Genes: AO090005000463

20. Para-aminobenzoate synthase, EC 6.3.5.8
   chorismate_C10H10O6 + L-glutamine_C5H10N2O3 => 4-amino-4-deoxychorismate_C10H11NO5 + L-glutamate_C5H9NO4  (cytosol)
   Genes: AO090701000057

21. Aminodeoxychorismate lyase, EC 4.1.3.38
   4-amino-4-deoxychorismate_C10H11NO5 => pyruvate_C3H4O3 + 4-aminobenzoate_C7H7NO2  (cytosol)

22. Formyltetrahydrofolate deformylase, EC 3.5.1.10
   H2O_H2O + 10-formyltetrahydrofolate_C20H23N7O7 => tetrahydrofolate_C19H23N7O6 + formate_CH2O2  (cytosol)
   Genes: AO090023000412

23. Glycinamide ribotide transformylase, EC 2.1.2.2
   N(1)-(5-phospho-D-ribosyl)glycinamide_C7H15N2O8P + 10-formyltetrahydrofolate_C20H23N7O7 => tetrahydrofolate_C19H23N7O6 + N(2)-formyl-N(1)-(5-phospho-D-ribosyl)glycinamide_C8H15N2O9P  (cytosol)
   Genes: AO090011000544

24. Methylenetetrahydrofolate reductase, EC 1.5.1.20
   NADPH_C21H30N7O17P3 + 5,10-methylenetetrahydrofolate_C20H23N7O6 => NADP(+)_C21H28N7O17P3 + 5-methyltetrahydrofolate_C20H25N7O6  (mitochondria)
   Genes: AO090102000557

25. Methylenetetrahydrofolate dehydrogenase (NADP), EC 1.5.1.5
   NADP(+)_C21H28N7O17P3 + 5,10-methylenetetrahydrofolate_C20H23N7O6 => 5,10-methenyltetrahydrofolate_C20H21N7O6 + NADPH_C21H30N7O17P3  (mitochondria)
   Genes: AO090005001405

26. Methylenetetrahydrofolate reductase, EC 1.5.1.20
   NADPH_C21H30N7O17P3 + 5,10-methylenetetrahydrofolate_C20H23N7O6 => NADP(+)_C21H28N7O17P3 + 5-methyltetrahydrofolate_C20H25N7O6  (mitochondria)
   Genes: AO090026000520

27. Dihydrofolate reductase, EC 1.5.1.3
   NADPH_C21H30N7O17P3 + dihydrofolate_C19H21N7O6 => NADP(+)_C21H28N7O17P3 + tetrahydrofolate_C19H23N7O6  (mitochondria)
   Genes: AO090011000807

28. Methylenetetrahydrofolate dehydrogenase (NADP), EC 6.3.4.3
   ATP_C10H16N5O13P3 + formate_CH2O2 + tetrahydrofolate_C19H23N7O6 => ADP_C10H15N5O10P2 + phosphate_H3O4P + 10-formyltetrahydrofolate_C20H23N7O7  (mitochondria)
   Genes: AO090005001405

29. Methylenetetrahydrofolate dehydrogenase (NADP), EC 3.5.4.9
   10-formyltetrahydrofolate_C20H23N7O7 => 5,10-methenyltetrahydrofolate_C20H21N7O6 + H2O_H2O  (mitochondria)
   Genes: AO090005001405

30. Methionyl-tRNA formyltransferase, EC 2.1.2.9
   H2O_H2O + 10-formyltetrahydrofolate_C20H23N7O7 + L-methionyl-tRNA(Met) => N-formylmethionyl-tRNA(fMet) + tetrahydrofolate_C19H23N7O6  (mitochondria)
   Genes: AO090003000793

31. Glycine hydroxymethyltransferase, EC 2.1.2.1
   L-serine_C3H7NO3 + tetrahydrofolate_C19H23N7O6 <=> glycine_C2H5NO2 + 5,10-methylenetetrahydrofolate_C20H23N7O6  (mitochondria)
   Genes: AO090011000915

32. Methionyl-tRNA formyltransferase, EC 2.1.2.9
   H2O_H2O + 10-formyltetrahydrofolate_C20H23N7O7 + L-methionyl-tRNA(Met) => N-formylmethionyl-tRNA(fMet) + tetrahydrofolate_C19H23N7O6  (mitochondria)
   Genes: AO090003000074

33. 5-formyltetrahydrofolate cyclo-ligase, EC 6.3.3.2
   ATP_C10H16N5O13P3 + 10-formyltetrahydrofolate_C20H23N7O7 => ADP_C10H15N5O10P2 + phosphate_H3O4P + 5-methyltetrahydrofolate_C20H25N7O6  (mitochondria)
   Genes: AO090005000463